Organism: Pasteurella multocida (strain Pm70)

Member: Glycerol-3-phosphate dehydrogenase [NAD(P)+], gene gpsA (PM1431), UniProt Q9CL17, EC 1.1.1.94
  dihydroxyacetone phosphate + NADH + H(+) => sn-glycerol 3-phosphate + NAD(+) [RHEA:11092]
  dihydroxyacetone phosphate + NADPH + H(+) => sn-glycerol 3-phosphate + NADP(+) [RHEA:11096]
  Location: Cytoplasm
  Function: Catalyzes the reduction of the glycolytic intermediate dihydroxyacetone phosphate (DHAP) to sn-glycerol 3-phosphate (G3P), the key precursor for phospholipid synthesis.
  Evidence for the pathway: by sequence model

Pathway: glycerophospholipid metabolism (membrane lipid metabolism) in Pasteurella multocida (strain Pm70).
